Organism: Homo sapiens
Source: CollecTRI2
Regulator class: candidate transcription cofactor
Content: signed links from curated resources and from text mining of abstracts (ExTRI2); counts in brackets are statements of an increase or a decrease

Activated targets (6):
- XBP1 (X-box binding protein 1): ExTRI2; PMID 25238757
- CCNB2 (cyclin B2): ExTRI2 (2 up, 0 down); PMID 25238757
- HSPA5 (heat shock protein family A (Hsp70) member 5): ExTRI2; PMID 25238757
- IGHD (immunoglobulin heavy constant delta): ExTRI2; PMID 19749764
- TNFRSF17 (TNF receptor superfamily member 17): ExTRI2; PMID 25238757, 22991471
- ATF6 (activating transcription factor 6): ExTRI2; PMID 25238757

Repressed targets (5):
- BIRC3 (baculoviral IAP repeat containing 3): ExTRI2 (0 up, 2 down); PMID 31511829
- STAT1 (signal transducer and activator of transcription 1): ExTRI2; PMID 32606936
- NPR3 (natriuretic peptide receptor 3): ExTRI2 (0 up, 3 down); PMID 28659173
- CCND1 (cyclin D1): ExTRI2; PMID 32606936
- IRF1 (interferon regulatory factor 1): ExTRI2; PMID 32606936

Targets with no sign in the literature, given a positive sign by the database's default rules (1):
- STS (steroid sulfatase): ExTRI2; PMID 30297340

Regulator: ELL2 (elongation factor for RNA polymerase II 2)
